MNXR151739: RE2871

Reaction: L-dehydroascorbic acid (MNXM1108062) + 10-hydroxy-D4-neuroprostane (MNXM727334) + H2O (WATER) = 10-hydroperoxy-H4-neuroprostane (MNXM163636) + H(+) (MNXM1) + L-ascorbate (MNXM727871)
Mass and charge balanced.
Compounds:
- L-dehydroascorbic acid (MNXM1108062; chebi:27956), C6H6O6, charge 0, SMILES O=C1O[C@H]([C@@H](O)CO)C(=O)C1=O
- 10-hydroxy-D4-neuroprostane (MNXM727334; biggM:CE6459), C22H31O5, charge -1, SMILES CCC=CC[C@H]1C(=O)CC(O)[C@H]1C=C[C@@H](O)C/C=C\C/C=C\CCC(=O)[O-]
- H2O (WATER; mnx:WATER), H2O, charge 0, SMILES [H]O[H]
- 10-hydroperoxy-H4-neuroprostane (MNXM163636; biggM:CE6447), C22H31O6, charge -1, SMILES CCC=CC[C@H]1C2CC(OO2)[C@H]1/C=C/[C@H](C/C=C\C/C=C\CCC(=O)[O-])OO
- H(+) (MNXM1; mnx:PROTON), H, charge 1, SMILES [H+]
- L-ascorbate (MNXM727871; chebi:38290), C6H7O6, charge -1, SMILES O=C1O[C@H]([C@@H](O)CO)C([O-])=C1O

The same reaction in each source database:
- BiGG RE2871C (RE2871): H2O H2O + Dehydroascorbate + 10-hydroxy-D4-neuroprostane = L-Ascorbate + 10-hydroperoxy-H4-neuroprostane
